Mouse Gba PMID:18346921
GO-CAM causal activity model. Organism: Mus musculus.

Activities:
1. activity of Gba1 [mutant phenotype: PMID 18346921]
   is causally upstream of or within neuron apoptotic process [mutant phenotype: PMID 18346921]

2. activity of Gba1 [mutant phenotype: PMID 18346921]
   is causally upstream of or within neuromuscular process [mutant phenotype: PMID 18346921]

3. activity of Gba1 [mutant phenotype: PMID 18346921]
   is causally upstream of or within central nervous system development [mutant phenotype: PMID 18346921]

4. activity of Gba1 [mutant phenotype: PMID 18346921]
   is causally upstream of or within determination of adult lifespan [mutant phenotype: PMID 18346921]

5. activity of Gba1 [mutant phenotype: PMID 18346921]
   is causally upstream of or within glucosylceramide metabolic process [mutant phenotype: PMID 18346921]

6. activity of Gba1 [mutant phenotype: PMID 18346921]
   is causally upstream of or within nervous system process [mutant phenotype: PMID 18346921]

Gene products: Gba1